Automatic matches of the figure's words to Homo sapiens gene names (unchecked): HGF, EGFR, NF1, MTOR, BRAF, CDK4

Caption: BRAF-mediated signaling in normal and cancer cells. In normal cells, external growth stimuli activate receptor tyrosine kinase (RTK) and RAS, which relays growth signals to the mitogen-activated protein kinase (MAPK) pathway kinase cascade. In BRAF-driven cancers, mutant BRAF (BRAF *) can either act RAS independently as a monomer (Class 1) and as a dimer (Class 2) or act RAS dependently (Class 3) to hyperactivate cellular growth. Class 1 and Class 2 tumors respond to BRAF inhibitor-targeted therapy. However, various intrinsic or adaptive resistance mechanisms attenuate response to targeted BRAF inactivation. For example, preexisting NF1 loss, CDK4 mutations, and increased COT and YAP expression may specify intrinsic resistance. Therapy-induced HGF secretion and PI3K-AKT pathway activation are examples of some of the adaptive resistance mechanisms. On the other hand, EGFR-amplified population gives rise to acquired resistance to BRAF inhibitors.
Paper: Targeting Oncogenic BRAF: Past, Present, and Future. Aubhishek Zaman, et al. Cancers (Basel). 2019 Aug;11(8):1197. PMC6721448, Figure 3
Pathway figure: BRAF-mediated signaling in normal and cancer cells
